3-carboxyhex-2-enedioate (cpd28715) in ModelSEED biochemistry

formula C7H8O6, charge 0, mass 188.137

Synonyms: But-1-ene-1,2,4-tricarboxylate

BiGG b124tc, hacon_C, hacon_T

Formed in:
- 3 H+ + Homoisocitrate <=> H2O + 3-carboxyhex-2-enedioate (rxn30155)
- 3 H+ + Homocitrate <=> H2O + 3-carboxyhex-2-enedioate (rxn30206)